OptFlux repository model iAP358: Fructose and mannose metabolism
Organism: an organism that the file does not name
4 reactions.

1. mtlD
   NAD(+) + D-mannitol 1-phosphate <-> D-fructose 6-phosphate + NADH  (cytoplasm)

2. scrK
   ATP + D-fructose <-> D-fructose 6-phosphate + ADP  (cytoplasm)

3. pmi
   D-mannose 6-phosphate <-> D-fructose 6-phosphate  (cytoplasm)

4. pfk
   D-fructose 1-phosphate + ATP <-> D-fructose 1,6-bisphosphate + ADP  (cytoplasm)